Reaction: cephalosporin C [side 1] + H(+) [side 2] + ADP [side 2] + phosphate [side 2] = cephalosporin C [side 2] + ATP [side 2] + H2O [side 2]
Mass and charge balanced. Transport between compartments.

The same reaction in each source database:
- ModelSEED: H2O [inside] + ATP [inside] + Cephalosporin C [inside] = ADP [inside] + Phosphate [inside] + H+ [inside] + Cephalosporin C [outside]

Names: xenobiotic-transporting ATPase; 3.6.3.44-RXN.ce.metaexp.CEPHALOSPORIN-C_CEPHALOSPORIN-C; ATP phosphohydrolase (steroid-exporting); ATP phosphohydrolase (xenobiotic-exporting); MDR protein; P-glycoprotein; PDR protein; multidrug-resistance protein; pleiotropic-drug-resistance protein; steroid-transporting ATPase
EC numbers: 3.6.3.44 (Transferred entry: 7.6.2.2)
Source identifiers: ModelSEED rxn18699
MetaNetX MNXR175002
